Regulon: rhgL regulon
Species: Bacillus subtilis 168
Database: SubtiWiki
Description: two-component response regulator
Function: unknown
Locus: BSU_06960

Activated targets (12):
Operon rhiL-rhiF-rhiG-rhiN-rhgR-yesT-yesU-yesV-yesW-yesX-yesY-yesZ
  - rhiL (BSU_06970), rhamnose oligosaccharide ABC transporter
  - rhiF (BSU_06980), rhamnose oligosaccharide ABC transporter
  - rhiG (BSU_06990), rhamnose oligosaccharide ABC transporter
  - rhiN (BSU_07000), galacturonyl hydrolase, catalyses intracellular degradation of disaccharides generated by YesX
  - rhgR (BSU_07010), transcriptional activator of the rhamnogalacturonan operon
  - yesT (BSU_07020), rhamnogalacturonan esterase
  - yesU (BSU_07030), unknown
  - yesV (BSU_07040), unknown
  - yesW (BSU_07050), rhamnogalacturonan lyase, generates oligosaccharides
  - yesX (BSU_07060), rhamnogalacturonan lyase, degrades oligo- to disaccharides
  - yesY (BSU_07070), unknown
  - yesZ (BSU_07080), beta-galactosidase
